neobavaisoflavone
Rattus norvegicus, Comparative Toxicogenomics Database, MeSH C549830

Neobavaisoflavone results in decreased activity of protein:
- Cyp2e1 (PMID 31870919)

Neobavaisoflavone results in increased expression of mRNA:
- CYP3A4 (PMID 31870919)

Interactions in context:
- neobavaisoflavone inhibits the reaction [[CYP2E1 protein results in increased metabolism of 4-nitrophenol] which results in increased chemical synthesis of 4-nitrocatechol] (PMID 31870919)
